PHA-665752
Type: synthetic organic

Targets:
- MET proto-oncogene, receptor tyrosine kinase [MET] (inhibitor, inhibition; pKi 8.4; human; PMID 14612533)
- MET proto-oncogene, receptor tyrosine kinase [MET] (inhibitor, inhibition; pKd 9.6; human; PMID 22037378)